chalcone epoxide
Electrophorus electricus, Comparative Toxicogenomics Database, MeSH C028770

Chalcone epoxide results in decreased activity of protein:
- ACHE (PMID 30431690)
